Organism: Listeriaceae
Source: RegPrecise 3
Regulator type: Transcription factor
Regulation mode: repressor
Genomes: Listeria monocytogenes EGD-e (4 genes); Listeria innocua Clip11262 (4 genes); Listeria welshimeri serovar 6b str. SLCC5334 (4 genes); Listeria seeligeri serovar 1/2b str. SLCC3954 (4 genes)
Most common sites: CATATGAGTATATGAACATATA, CATATGAATATATGACCATATA, CATATGAGTATATGAACATGTA

Regulated gene orthologs, most conserved first:
- czrA (Transcriptional repressor of multiple metal-sensing, ArsR family): 4 of 4 genomes (lmo2493, lin2636, lwe2441, lse_2393)
- czcD (Cation efflux transporter): 4 of 4 genomes (lmo2491, lin2634, lwe2439, lse_2391)
- csbA (Hypothetical protein): 4 of 4 genomes (lmo2490, lin2633, lwe2438, lse_2390)

Regulog: CzrA - Listeriaceae
Biological process: Zinc resistance; Nickel resistance; Copper resistance; Cobalt resistance; Cadmium resistance
Effector: Zinc ion, (Zn2+); Silver ion, (Ag+); Nickel ion, (Ni2+); Copper ion, (Cu2+); Cobalt ion, (Co2+); Cadmium, ion (Cd2+)
Regulator family: ArsR
